Pathway: D-alanine biosynthesis
Organism: Paracidovorax citrulli (strain AAC00-1) (Acidovorax citrulli)

Class: Amino-acid biosynthesis

Sub-pathway: D-alanine from L-alanine
Step 1 of 1: Alanine racemase, gene alr (Aave_0253), UniProt A1TIS2, EC 5.1.1.1
  L-alanine = D-alanine [RHEA:20249]
  Cofactors: pyridoxal 5'-phosphate
  Function: Catalyzes the interconversion of L-alanine and D-alanine. May also act on other amino acids.
  Evidence for the pathway: by sequence model
